# Seipin, CG9904 gene product from transcript CG9904-RA (Drosophila melanogaster)

Lipid-related gene in the LIPID MAPS Proteome Database (LMP009172). Gene ID 31245. UniProt Q9V3X4.

Synonyms: CG9904; Dmel\CG9904; dSeipin; EG:BACR7C10.1
Map Location: 3A7-3A8
Disruption Phenotype: Flies are viable and fertile with no noticeable behavior defects, but display reduced average weight. The size of the lipid droplets in larval fat bodies and the fat cells of young adults is significantly reduced, but exhibit ectopic lipid droplets in salivary gland and gut. Flies also display greatly reduced total glyceride levels and hypersensitivity to starvation.
Function: Is a regulator of lipid catabolism essential for adipocyte differentiation. May also be involved in the central regulation of energy homeostasis (By similarity). Necessary for correct lipid storage and lipid droplets maintenance; plays a tissue-autonomous role in controlling lipid storage in adipocytes and in preventing ectopic lipid droplet formation in non-adipose tissues. May participate in phosphatidic acid metabolism and subsequently down-regulate lipogenesis.
Subcellular Location: Endoplasmic reticulum membrane ; Multi-pass membrane protein {ECO:0000255, ECO:0000269 PubMed:21533227}.
Tissue Specificity: Widely expressed, with highest levels detected in fat body, moderate levels detected in salivary gland, midgut and muscle, and weak expression detected in brain.
GO process: diacylglycerol metabolic process (IMP); endoplasmic reticulum calcium ion homeostasis (IMP); fatty acid beta-oxidation (IMP); lipid biosynthetic process (IMP); phosphatidic acid metabolic process (IMP); positive regulation of lipid storage (IMP); regulation of lipid biosynthetic process (IMP); regulation of lipid storage (IMP); regulation of triglyceride metabolic process (IMP); response to starvation (IMP)
GO component: endoplasmic reticulum (IDA); integral component of membrane (IEA)
Domains: Adipose-regulatory protein, Seipin